Pathway: thiamine diphosphate biosynthesis
Organism: Mannheimia succiniciproducens (strain KCTC 0769BP / MBEL55E)

Class: Cofactor biosynthesis

Member: tRNA sulfurtransferase, gene thiI (MS1062), UniProt Q65TP1, EC 2.8.1.4
  [ThiI sulfur-carrier protein]-S-sulfanyl-L-cysteine + a uridine in tRNA + 2 reduced [2Fe-2S]-[ferredoxin] + ATP + H(+) = [ThiI sulfur-carrier protein]-L-cysteine + a 4-thiouridine in tRNA + 2 oxidized [2Fe-2S]-[ferredoxin] + AMP + diphosphate [RHEA:24176]
  [ThiS sulfur-carrier protein]-C-terminal Gly-Gly-AMP + S-sulfanyl-L-cysteinyl-[cysteine desulfurase] + AH2 = [ThiS sulfur-carrier protein]-C-terminal-Gly-aminoethanethioate + L-cysteinyl-[cysteine desulfurase] + A + AMP + 2 H(+) [RHEA:43340]
  Location: Cytoplasm
  Function: Catalyzes the ATP-dependent transfer of a sulfur to tRNA to produce 4-thiouridine in position 8 of tRNAs, which functions as a near-UV photosensor. Also catalyzes the transfer of sulfur to the sulfur carrier protein ThiS, forming ThiS-thiocarboxylate. This is a step in the synthesis of thiazole, in the thiamine biosynthesis pathway. The sulfur is donated as persulfide by IscS.
  Evidence for the pathway: by sequence model

Sub-pathway: thiamine phosphate from 4-amino-2-methyl-5-diphosphomethylpyrimidine and 4-methyl-5-(2-phosphoethyl)-thiazole
Step 1 of 1: Thiamine-phosphate synthase, gene thiE (MS0676), UniProt Q65US7, EC 2.5.1.3
  2-[(2R,5Z)-2-carboxy-4-methylthiazol-5(2H)-ylidene]ethyl phosphate + 4-amino-2-methyl-5-(diphosphooxymethyl)pyrimidine + 2 H(+) = thiamine phosphate + CO2 + diphosphate [RHEA:47844]
  2-(2-carboxy-4-methylthiazol-5-yl)ethyl phosphate + 4-amino-2-methyl-5-(diphosphooxymethyl)pyrimidine + 2 H(+) = thiamine phosphate + CO2 + diphosphate [RHEA:47848]
  4-methyl-5-(2-phosphooxyethyl)-thiazole + 4-amino-2-methyl-5-(diphosphooxymethyl)pyrimidine + H(+) = thiamine phosphate + diphosphate [RHEA:22328]
  Cofactors: Mg(2+)
  Evidence for the pathway: by sequence model
